Curated chemical-gene interactions, Comparative Toxicogenomics Database
Organism: Spodoptera frugiperda

Effects on cell and tissue processes:
- the compound results in increased regulation of action potential firing rate, in Ganglia, Invertebrate (PMID 32828370)

Compound: cyhalothrin (MeSH C037304)
